A drug

Properties:
  Formula: C18H18ClN2O2P
  Exact mass: 360.0794
  Mol weight: 360.77

Efficacy:
  Sedative-hypnotic

Class:
  Neuropsychiatric agent
  DG01835  Benzodiazepine sedative-hypnotics

This drug is Fosazepam (USAN/INN).
KEGG drug D04248

Classification:
  Drug groups > Neuropsychiatric agent > DG01835  Benzodiazepine sedative-hypnotics

Comment:
  Benzodiazepine derivative

Cross-references:
  CAS: 35322-07-7
  PubChem: 47206193
  LigandBox: D04248
  J-GLOBAL: J19.451D
